Curated chemical-gene interactions, Comparative Toxicogenomics Database
Organism: Oreochromis mossambicus

The compound results in increased secretion of protein:
- PRL (PMID 19109372)

Compound: Potassium Chloride (MeSH D011189)
